Reaction: hIYD-FMN + 3-Bromo-L-tyrosine <-> Enzyme-ligand complex (SABIO-RK)

Homo sapiens: iodotyrosine deiodinase (EC 1.21.1.1), IYD (Q6PHW0). Source: A switch between one- and two-electron chemistry of the human flavoprotein iodotyrosine deiodinase is controlled by substrate (PMID 25395621).
  3-Bromo-L-tyrosine + hIYD-FMN => Enzyme-ligand complex